Pathway figure: Uridine metabolism in a cancer cell
Paper: Uridine as a hub in cancer metabolism and RNA biology. Kyoung-Min Choi, et al. Exp Mol Med. 2025 Aug;57(8). PMC12411634, F1

Caption: Uridine can be directly taken up from plasma, produced via the pyrimidine biosynthesis pathway, or obtained from RNA decay. It can then contribute to RNA/DNA synthesis, the TCA cycle, glycosylation and glucuronidation. Figure created using Biorender (https://biorender.com/)
